Chorismate biosynthesis in Aspergillus fischeri (strain ATCC 1020 / DSM 3700 / CBS 544.65 / FGSC A1164 / JCM 1740 / NRRL 181 / WB 181) (Neosartorya fischeri)

Class: Metabolic intermediate biosynthesis

Sub-pathway: chorismate from D-erythrose 4-phosphate and phosphoenolpyruvate
Step 2 of 7: Pentafunctional AROM polypeptide, gene aroM, UniProt A1D244, EC 4.2.3.4, 2.5.1.19, 2.7.1.71, 4.2.1.10, 1.1.1.25
  7-phospho-2-dehydro-3-deoxy-D-arabino-heptonate = 3-dehydroquinate + phosphate [RHEA:21968]
  3-dehydroquinate = 3-dehydroshikimate + H2O [RHEA:21096]
  shikimate + NADP(+) = 3-dehydroshikimate + NADPH + H(+) [RHEA:17737]
  shikimate + ATP = 3-phosphoshikimate + ADP + H(+) [RHEA:13121]
  3-phosphoshikimate + phosphoenolpyruvate = 5-O-(1-carboxyvinyl)-3-phosphoshikimate + phosphate [RHEA:21256]
  Cofactors: Zn(2+)
  Location: Cytoplasm
  Function: The AROM polypeptide catalyzes 5 consecutive enzymatic reactions in prechorismate polyaromatic amino acid biosynthesis.
  Evidence for the pathway: by sequence model
Step 3 of 7: Pentafunctional AROM polypeptide, gene aroM, UniProt A1D244, EC 4.2.3.4, 2.5.1.19, 2.7.1.71, 4.2.1.10, 1.1.1.25
  7-phospho-2-dehydro-3-deoxy-D-arabino-heptonate = 3-dehydroquinate + phosphate [RHEA:21968]
  3-dehydroquinate = 3-dehydroshikimate + H2O [RHEA:21096]
  shikimate + NADP(+) = 3-dehydroshikimate + NADPH + H(+) [RHEA:17737]
  shikimate + ATP = 3-phosphoshikimate + ADP + H(+) [RHEA:13121]
  3-phosphoshikimate + phosphoenolpyruvate = 5-O-(1-carboxyvinyl)-3-phosphoshikimate + phosphate [RHEA:21256]
  Cofactors: Zn(2+)
  Location: Cytoplasm
  Function: The AROM polypeptide catalyzes 5 consecutive enzymatic reactions in prechorismate polyaromatic amino acid biosynthesis.
  Evidence for the pathway: by sequence model
Step 4 of 7: Pentafunctional AROM polypeptide, gene aroM, UniProt A1D244, EC 4.2.3.4, 2.5.1.19, 2.7.1.71, 4.2.1.10, 1.1.1.25
  7-phospho-2-dehydro-3-deoxy-D-arabino-heptonate = 3-dehydroquinate + phosphate [RHEA:21968]
  3-dehydroquinate = 3-dehydroshikimate + H2O [RHEA:21096]
  shikimate + NADP(+) = 3-dehydroshikimate + NADPH + H(+) [RHEA:17737]
  shikimate + ATP = 3-phosphoshikimate + ADP + H(+) [RHEA:13121]
  3-phosphoshikimate + phosphoenolpyruvate = 5-O-(1-carboxyvinyl)-3-phosphoshikimate + phosphate [RHEA:21256]
  Cofactors: Zn(2+)
  Location: Cytoplasm
  Function: The AROM polypeptide catalyzes 5 consecutive enzymatic reactions in prechorismate polyaromatic amino acid biosynthesis.
  Evidence for the pathway: by sequence model
Step 5 of 7: Pentafunctional AROM polypeptide, gene aroM, UniProt A1D244, EC 4.2.3.4, 2.5.1.19, 2.7.1.71, 4.2.1.10, 1.1.1.25
  7-phospho-2-dehydro-3-deoxy-D-arabino-heptonate = 3-dehydroquinate + phosphate [RHEA:21968]
  3-dehydroquinate = 3-dehydroshikimate + H2O [RHEA:21096]
  shikimate + NADP(+) = 3-dehydroshikimate + NADPH + H(+) [RHEA:17737]
  shikimate + ATP = 3-phosphoshikimate + ADP + H(+) [RHEA:13121]
  3-phosphoshikimate + phosphoenolpyruvate = 5-O-(1-carboxyvinyl)-3-phosphoshikimate + phosphate [RHEA:21256]
  Cofactors: Zn(2+)
  Location: Cytoplasm
  Evidence for the pathway: by sequence model
Step 6 of 7: Pentafunctional AROM polypeptide, gene aroM, UniProt A1D244, EC 4.2.3.4, 2.5.1.19, 2.7.1.71, 4.2.1.10, 1.1.1.25
  7-phospho-2-dehydro-3-deoxy-D-arabino-heptonate = 3-dehydroquinate + phosphate [RHEA:21968]
  3-dehydroquinate = 3-dehydroshikimate + H2O [RHEA:21096]
  shikimate + NADP(+) = 3-dehydroshikimate + NADPH + H(+) [RHEA:17737]
  shikimate + ATP = 3-phosphoshikimate + ADP + H(+) [RHEA:13121]
  3-phosphoshikimate + phosphoenolpyruvate = 5-O-(1-carboxyvinyl)-3-phosphoshikimate + phosphate [RHEA:21256]
  Cofactors: Zn(2+)
  Location: Cytoplasm
  Evidence for the pathway: by sequence model
